Curated chemical-gene interactions, Comparative Toxicogenomics Database
Organism: Homo sapiens

The compound binds to protein:
- PPARA, PPARD, PPARG, RXRB (PMID 23843199)

Compound: dinonylphthalate (MeSH C019174)
